Sulfite reduction: steps and enzymes across species

Class: Sulfur metabolism. Curated in 4 organisms.

Members:
- Anaerobic sulfite reductase subunit C (EC 1.8.1.-), 2 proteins: hydrogen sulfide + 3 NAD(+) + 3 H2O = sulfite + 3 NADH + 4 H(+)
- Anaerobic sulfite reductase subunit A, 1 protein
- Anaerobic sulfite reductase subunit B, 1 protein
- Dissimilatory sulfite reductase SirA (EC 1.8.99.-), 1 protein: [protein]-disulfide + hydrogen sulfide + 2 A + 3 H2O = [protein]-dithiol + sulfite + 2 AH2 + H(+)
- Dissimilatory sulfite reductase MccA (EC 1.8.99.-), 1 protein: [protein]-disulfide + hydrogen sulfide + 2 A + 3 H2O = [protein]-dithiol + sulfite + 2 AH2 + H(+)
